Organism: Saccharomyces cerevisiae S288C
Location: Membrane; Multi-pass membrane protein (Potential)
General function: Involved in transporter activity

## Metabolites
hydron

## Gene Ontology
Component: cell part; membrane
Function: transporter activity
Process: transport; ion transport; cation transport; monovalent inorganic cation transport; sodium ion transport; transmembrane transport; establishment of localization

## References
PMID 7754713, PMID 8641269, PMID 14562106

Protein: Uncharacterized transporter YJL198W (PHO90, YJL198W, UniProt P39535)